Curated chemical-gene interactions, Comparative Toxicogenomics Database
Organism: Oryctolagus cuniculus

Effects on cell and tissue processes:
- the compound results in decreased inward rectifier potassium channel activity, in Heart Ventricles, Muscle Cells, Cells, Cultured (PMID 30561737)
- the compound results in decreased negative regulation of calcium ion transmembrane transport via high voltage-gated calcium channel, in Heart Ventricles, Muscle Cells, Cells, Cultured (PMID 30561737)
- the compound results in increased negative regulation of inward rectifier potassium channel activity, in Heart Ventricles, Muscle Cells, Cells, Cultured (PMID 30561737)
- the compound results in decreased voltage-gated sodium channel activity involved in cardiac muscle cell action potential, in Heart Ventricles, Muscle Cells, Cells, Cultured (PMID 30561737)

Compound: Terfenadine (MeSH D016593)
